Glycine biosynthesis in Malacoplasma penetrans (strain HF-2) (Mycoplasma penetrans)

Class: Amino-acid biosynthesis

Sub-pathway: glycine from L-serine
Step 1 of 1: Serine hydroxymethyltransferase, gene glyA (MYPE2730), UniProt Q8EWD1, EC 2.1.2.1
  (6R)-5,10-methylene-5,6,7,8-tetrahydrofolate + glycine + H2O = (6S)-5,6,7,8-tetrahydrofolate + L-serine [RHEA:15481]
  Cofactors: pyridoxal 5'-phosphate
  Location: Cytoplasm
  Function: Catalyzes the reversible interconversion of serine and glycine with tetrahydrofolate (THF) serving as the one-carbon carrier. This reaction serves as the major source of one-carbon groups required for the biosynthesis of purines, thymidylate, methionine, and other important biomolecules. Also exhibits THF-independent aldolase activity toward beta-hydroxyamino acids, producing glycine and aldehydes, via a retro-aldol mechanism.
  Evidence for the pathway: by sequence model
